# Caspase-2 PIDDosome
Type: complex
Organism: Homo sapiens
Identifier: SIGNOR-C292
Members: CASP2, CRADD, PIDD1

Targets:
- Caspase-2 PIDDosome (complex) up-regulates the activity of BID by cleavage. PMID 20158568